A compound

Properties
- Formula: C44H53CoN4O16
- Exact mass: 952.2789
- Mol weight: 952.84

Reactions
- Cobalt-precorrin 5 + S-Adenosyl-L-methionine + H2O <=> this compound + S-Adenosyl-L-homocysteine + Acetaldehyde (R05811, EC 2.1.1.-)
- this compound + NADH + H+ <=> Cobalt-dihydro-precorrin 6 + NAD+ (R05812, EC 1.3.1.106)
- Cobalt-precorrin 5B + S-Adenosyl-L-methionine <=> this compound + S-Adenosyl-L-homocysteine (R07773, EC 2.1.1.195)

Pathways
- Porphyrin metabolism (map00860)
- Metabolic pathways (map01100)
- Biosynthesis of cofactors (map01240)

Modules
- Cobalamin biosynthesis, anaerobic, uroporphyrinogen III => sirohydrochlorin => cobyrinate a,c-diamide (M00924)

Name of this compound: Cobalt-precorrin 6
KEGG compound C11542
Also called: Cobalt-precorrin 6A

Cross-references
- PubChem: 13709
- ChEBI: 3794
